# acyl homoserine lactone synthase
KEGG ortholog K22955
Symbol: traI, avsI
EC: 2.3.1.184

## Reactions catalysed
  Acyl-[acyl-carrier protein] + S-Adenosyl-L-methionine <=> Acyl-carrier protein + 5'-Methylthioadenosine + N-Acyl-L-homoserine lactone (R08940)

## Pathways
  Cysteine and methionine metabolism (map00270)
  Metabolic pathways (map01100)
  Quorum sensing (map02024)

## Functional classification
  Enzymes > 2. Transferases > 2.3  Acyltransferases > 2.3.1  Transferring groups other than aminoacyl groups > 2.3.1.184  acyl-homoserine-lactone synthase

## Cross-references
  COG: COG3916
  GO: 0061579

## References
  Danino VE et al. Recipient-induced transfer of the symbiotic plasmid pRL1JI in Rhizobium leguminosarum bv. viciae is regulated by a quorum-sensing relay. Mol Microbiol 50:511-25 (2003) doi:10.1046/j.1365-2958.2003.03699.x
